Pathway figure: Proposed model of ACTA1 inhibition by PAX3-FOXO1 in ARMS cells
Paper: ACTA1 is inhibited by PAX3-FOXO1 through RhoA-MKL1-SRF signaling pathway and impairs cell proliferation, migration and tumor growth in Alveolar Rhabdomyosarcoma. Qiande Hu, et al. Cell Biosci. 2021;11:25. PMC7842031, Fig. 7
Candidate Homo sapiens genes, from OCR of the figure and alias matching: ABRA, RHOA, SRF, SGK3

Caption: Proposed model of ACTA1 inhibition by PAX3-FOXO1 in ARMS cells. ACTA1 is inhibited by PAX3-FOXO1 through RhoA-MKL1-SRF signaling pathway. In this pathway, Cyto D and CCG-1423 can regulate ACTA1 expression by controlling nuclear accumulation of MKL1 in distinct ways. PAX3-FOXO1 can cooperate with these molecules in ACTA1 regulation. SRF activates ACTA1 expression by binding to the promoter region of ACTA1 gene. Overexpressed ACTA1 protein can inhibit ARMS cell proliferation, migration and tumor growth. Therefore, decreased ACTA1 expression by PAX3-FOXO1 may help to promote cell proliferation, migration and finally tumor growth.
